Stxbp3a: innate immunity interactions
Curated in InnateDB. Organism: Mus musculus.

Stxbp3a interacts with Prkcz (physical association). anti bait coimmunoprecipitation, adipocyte, PMID 15707389